Colforsin (part 1 of 2)
Mus musculus, Comparative Toxicogenomics Database, MeSH D005576

Colforsin results in increased expression of mRNA:
- Areg, Ereg, Pgr, Timp1 (PMID 20378682)
- Cyp17a1, Hsd17b3, Srd5a1, Star (PMID 22461451)
- Bmal1 (PMID 30524225)
- Cebpb (PMID 14684744)
- Cyp19a1 (PMID 20723554)
- Cyp2a5 (PMID 11162586)
- Fdx1 (PMID 36279966)
- Nr4a1 (PMID 23183170)
- Per1 (PMID 23291558)
- Ptgs2 (PMID 15213229)
- Vegfa (PMID 10788502)

Colforsin results in increased expression of protein:
- Nr4a1, Star (PMID 23183170)
- Bdnf (PMID 19189864)
- Cidec (PMID 21097823)
- Il12b (PMID 10996031)
- Il23a (PMID 15180965)
- Slc26a4 (PMID 22811483)
- Tyr (PMID 28849034)

Colforsin results in increased phosphorylation of protein:
- Mapk1, Mapk3 (PMID 17322281)
- Acaca (PMID 18390901)
- Creb1 (PMID 17141199)
- Ppp1r1b (PMID 12077213)
- Vasp (PMID 18182247)

Colforsin results in increased activity of protein:
- Adcy9 (PMID 30607468)
- Cftr (PMID 15246976)
- Creb1 (PMID 20512473)
- Cyp11b1 (PMID 18651133)
- Dio2 (PMID 19036883)

Colforsin results in decreased expression of protein:
- Il10, Il12a, Tnf (PMID 10996031)

Colforsin results in decreased expression of mRNA:
- Adrb3 (PMID 10725275)
- Lep (PMID 27381457)

Colforsin affects the localization of protein:
- Ahr (PMID 15972329)
- Gsta4 (PMID 12646569)

Colforsin results in increased secretion of protein:
- Il6 (PMID 17141199)

Colforsin results in decreased secretion of protein:
- Lep (PMID 27381457)

Interactions in context:
- ADCY5 protein results in increased susceptibility to [Colforsin co-treated with Quinpirole] (PMID 12223546)
- ADCY6 protein affects the susceptibility to Colforsin (PMID 12393090)
- [Colforsin co-treated with Miconazole] results in increased activity of ADCY9 protein (PMID 30607468)
- AHR protein inhibits the reaction [[Colforsin co-treated with Tetradecanoylphorbol Acetate] results in increased expression of PER1 mRNA] (PMID 23291558)
- 1-bromopropane inhibits the reaction [Colforsin results in increased expression of BDNF protein] (PMID 19189864)
- Colforsin inhibits the reaction [Cisplatin results in increased cleavage of and results in increased activity of CASP3 protein] (PMID 21745194)
- Colforsin inhibits the reaction [Reactive Oxygen Species results in increased expression of CCL5 mRNA] (PMID 10495789)
- Colforsin inhibits the reaction [TNF protein results in increased expression of CCL5 mRNA] (PMID 10495789)
- Colforsin inhibits the reaction [Diethylhexyl Phthalate results in increased expression of CDC25B protein] (PMID 33234378)
- Colforsin inhibits the reaction [Tetrachlorodibenzodioxin results in increased expression of CEBPA mRNA] (PMID 17407152)
- [1-Methyl-3-isobutylxanthine co-treated with Colforsin] results in increased activity of CFTR protein (PMID 15517342)
- Colforsin promotes the reaction [Nimodipine results in increased activity of CFTR protein] (PMID 33872679)
- Colforsin inhibits the reaction [ESR2 gene mutant form inhibits the reaction [CGA protein results in increased abundance of Cyclic AMP]] (PMID 20378682)
- CNR2 protein affects the susceptibility to Colforsin (PMID 30504240)
- alisol B inhibits the reaction [[Colforsin co-treated with 1-Methyl-3-isobutylxanthine] results in increased phosphorylation of CREB1 protein] (PMID 28051915)
- [Colforsin co-treated with 1-Methyl-3-isobutylxanthine] results in increased phosphorylation of CREB1 protein (PMID 28051915)
- oxophenylarsine inhibits the reaction [Colforsin results in increased activity of CREB1 protein] (PMID 20512473)
- oxophenylarsine inhibits the reaction [Colforsin results in increased phosphorylation of CREB1 protein] (PMID 17141199)
- RTKI cpd inhibits the reaction [Colforsin results in increased phosphorylation of CREB1 protein] (PMID 17322281)
- Colforsin promotes the reaction [Tetrachlorodibenzodioxin results in increased expression of CXCL15 mRNA] (PMID 19063610)
- [Colforsin co-treated with Zearalenone] results in increased expression of CYP11A1 mRNA (PMID 26783879)
- 1-chloro-4-(2,2-dichloro-1-(4-chlorophenyl)ethenyl)-3-(methylsulfonyl)benzene inhibits the reaction [Colforsin results in increased activity of CYP11B1 protein] (PMID 18651133)
- 2,2-(2-chlorophenyl-4'-chlorophenyl)-1,1-dichloroethene inhibits the reaction [Colforsin results in increased activity of CYP11B1 protein] (PMID 18651133)
- Etomidate inhibits the reaction [Colforsin results in increased activity of CYP11B1 protein] (PMID 18651133)
- Colforsin affects the reaction [Benzo(a)pyrene results in increased expression of CYP1A1 mRNA] (PMID 1849469)
- Colforsin affects the reaction [Benzo(a)pyrene results in increased expression of CYP1A2 mRNA] (PMID 1849469)
- [C186 65 binds to and results in increased activity of F2R protein] inhibits the reaction [Colforsin results in increased chemical synthesis of Cyclic AMP] (PMID 22207716)
- [GYPGKF-NH(2) binds to and results in increased activity of F2RL3 protein] inhibits the reaction [Colforsin results in increased chemical synthesis of Cyclic AMP] (PMID 22207716)
- ferulic acid analog promotes the reaction [Colforsin results in increased expression of FDX1 mRNA] (PMID 36279966)
- Colforsin inhibits the reaction [imeglimin results in decreased secretion of GCG protein] (PMID 40713970)
- Colforsin affects the reaction [Zearalenone results in decreased expression of HSD3B mRNA] (PMID 26783879)
- Colforsin inhibits the reaction [[monobutyl phthalate co-treated with mono-benzyl phthalate co-treated with mono-(2-ethylhexyl)phthalate co-treated with monoisononylphthalate] results in decreased expression of HSD3B2 mRNA] (PMID 31015488)
- Colforsin inhibits the reaction [Reactive Oxygen Species results in increased expression of ICAM1 mRNA] (PMID 10495789)
- Colforsin inhibits the reaction [TNF protein results in increased expression of ICAM1 mRNA] (PMID 10495789)
- IER3 protein affects the susceptibility to Colforsin (PMID 20713914)
- Colforsin inhibits the reaction [Tetrachlorodibenzodioxin results in increased expression of IKBKB mRNA] (PMID 17407152)
- Colforsin inhibits the reaction [oxophenylarsine promotes the reaction [Lipopolysaccharides results in increased expression of IL12B protein]] (PMID 20512473)
- Colforsin results in increased expression of [IL12B protein binds to IL23A protein] (PMID 15180965)
- oxophenylarsine inhibits the reaction [Colforsin results in increased secretion of IL6 protein] (PMID 17141199)
- Colforsin promotes the reaction [Glucose results in increased secretion of INS1 protein] (PMID 37217659)
- Colforsin inhibits the reaction [Tetrachlorodibenzodioxin results in increased expression of IRS1 mRNA] (PMID 17407152)
- [Colforsin co-treated with deoxynivalenol] results in increased expression of LHCGR mRNA (PMID 26783879)
- [Colforsin co-treated with Zearalenone] results in increased expression of LHCGR mRNA (PMID 26783879)
- alisol B promotes the reaction [[Colforsin co-treated with 1-Methyl-3-isobutylxanthine] results in increased phosphorylation of MAP2K1 protein] (PMID 28051915)
- [Colforsin co-treated with 1-Methyl-3-isobutylxanthine] results in increased phosphorylation of MAP2K1 protein (PMID 28051915)
- alisol B promotes the reaction [[Colforsin co-treated with 1-Methyl-3-isobutylxanthine] results in increased phosphorylation of MAP2K2 protein] (PMID 28051915)
- [Colforsin co-treated with 1-Methyl-3-isobutylxanthine] results in increased phosphorylation of MAP2K2 protein (PMID 28051915)
- alisol B promotes the reaction [[Colforsin co-treated with 1-Methyl-3-isobutylxanthine] results in increased phosphorylation of MAPK1 protein] (PMID 28051915)
- [Colforsin co-treated with 1-Methyl-3-isobutylxanthine] results in increased phosphorylation of MAPK1 protein (PMID 28051915)
- N-(2-(4-bromocinnamylamino)ethyl)-5-isoquinolinesulfonamide inhibits the reaction [Colforsin results in increased phosphorylation of MAPK1 protein] (PMID 17322281)
- alisol B promotes the reaction [[Colforsin co-treated with 1-Methyl-3-isobutylxanthine] results in increased phosphorylation of MAPK3 protein] (PMID 28051915)
- [Colforsin co-treated with 1-Methyl-3-isobutylxanthine] results in increased phosphorylation of MAPK3 protein (PMID 28051915)
- N-(2-(4-bromocinnamylamino)ethyl)-5-isoquinolinesulfonamide inhibits the reaction [Colforsin results in increased phosphorylation of MAPK3 protein] (PMID 17322281)
- alisol B inhibits the reaction [[Colforsin co-treated with 1-Methyl-3-isobutylxanthine] results in increased expression of MITF mRNA] (PMID 28051915)
- alisol B inhibits the reaction [[Colforsin co-treated with 1-Methyl-3-isobutylxanthine] results in increased expression of MITF protein] (PMID 28051915)
- [Colforsin co-treated with 1-Methyl-3-isobutylxanthine] results in increased expression of MITF mRNA (PMID 28051915)
- [Colforsin co-treated with 1-Methyl-3-isobutylxanthine] results in increased expression of MITF protein (PMID 28051915)
- Colforsin inhibits the reaction [Tetrachlorodibenzodioxin results in increased expression of NFKB1 mRNA] (PMID 17407152)
- [Colforsin co-treated with deoxynivalenol] results in increased expression of NR4A1 mRNA (PMID 26783879)
- Colforsin promotes the reaction [Zearalenone results in increased expression of NR4A1 mRNA] (PMID 26783879)
- NR4A1 protein inhibits the reaction [Ryanodine inhibits the reaction [Colforsin results in increased expression of STAR protein]] (PMID 23183170)
- Ryanodine inhibits the reaction [Colforsin results in increased expression of NR4A1 mRNA] (PMID 23183170)
- Ryanodine inhibits the reaction [Colforsin results in increased expression of NR4A1 protein] (PMID 23183170)
- W 7 inhibits the reaction [Colforsin results in increased expression of NR4A1 mRNA] (PMID 23183170)
- W 7 inhibits the reaction [Colforsin results in increased expression of NR4A1 protein] (PMID 23183170)
- [Colforsin co-treated with Tetradecanoylphorbol Acetate] results in increased expression of NRG1 mRNA (PMID 21047912)
- U 0126 inhibits the reaction [[Colforsin co-treated with Tetradecanoylphorbol Acetate] results in increased expression of NRG1 mRNA] (PMID 21047912)
- PDE1B protein affects the reaction [Colforsin results in increased phosphorylation of PPP1R1B protein] (PMID 12077213)
- PDK1 protein affects the susceptibility to Colforsin (PMID 28887310)
- [PDK1 protein affects the susceptibility to Colforsin] which affects the abundance of Cyclic AMP (PMID 28887310)
- tubacin affects the reaction [[PDK1 protein affects the susceptibility to Colforsin] which affects the abundance of Cyclic AMP] (PMID 28887310)
- beta-Naphthoflavone inhibits the reaction [Colforsin results in increased expression of PER1 mRNA] (PMID 23291558)
- [Colforsin co-treated with Tetradecanoylphorbol Acetate] results in increased expression of PER1 mRNA (PMID 23291558)
- PNPLA2 protein affects the reaction [Colforsin results in increased phosphorylation of and results in increased activity of PRKAA1 protein] (PMID 18390901)
- Colforsin inhibits the reaction [diethyl phosphate results in decreased secretion of POMC protein] (PMID 35777568)
- Colforsin results in increased phosphorylation of and results in increased activity of PRKAA1 protein (PMID 18390901)
- Colforsin inhibits the reaction [Diethylhexyl Phthalate results in decreased expression of PRKACA protein] (PMID 33234378)
- Colforsin inhibits the reaction [Tetrachlorodibenzodioxin results in increased expression of PTGS2 mRNA] (PMID 17407152)
- Colforsin promotes the reaction [Tetrachlorodibenzodioxin results in increased expression of PTGS2 mRNA] (PMID 19063610)
- RELA affects the reaction [[monobutyl phthalate co-treated with Colforsin] results in increased secretion of Progesterone] (PMID 26745512)
- [Sodium, Dietary deficiency results in increased susceptibility to Colforsin] which results in increased secretion of REN protein (PMID 10432392)
- Colforsin inhibits the reaction [Tetrachlorodibenzodioxin results in increased expression of SLC2A4 mRNA] (PMID 17407152)
- Colforsin inhibits the reaction [Tetrachlorodibenzodioxin results in increased expression of SOCS3 mRNA] (PMID 17407152)
- Colforsin affects the reaction [Zearalenone results in increased expression of STAR mRNA] (PMID 26783879)
- [Colforsin co-treated with deoxynivalenol] results in increased expression of STAR mRNA (PMID 26783879)
- Colforsin inhibits the reaction [[monobutyl phthalate co-treated with mono-benzyl phthalate co-treated with mono-(2-ethylhexyl)phthalate co-treated with monoisononylphthalate] results in decreased expression of STAR mRNA] (PMID 31015488)
- ferulic acid analog promotes the reaction [Colforsin results in increased expression of STAR mRNA] (PMID 36279966)
- ferulic acid analog promotes the reaction [Colforsin results in increased expression of STAR protein] (PMID 36279966)
- Ryanodine inhibits the reaction [Colforsin results in increased expression of STAR mRNA] (PMID 23183170)
- Ryanodine inhibits the reaction [Colforsin results in increased expression of STAR protein] (PMID 23183170)
- W 7 inhibits the reaction [Colforsin results in increased expression of STAR mRNA] (PMID 23183170)
- W 7 inhibits the reaction [Colforsin results in increased expression of STAR protein] (PMID 23183170)
- Colforsin inhibits the reaction [Tetrachlorodibenzodioxin results in increased expression of TNF mRNA] (PMID 17407152)
- 2-(2-amino-3-methoxyphenyl)-4H-1-benzopyran-4-one promotes the reaction [Colforsin results in increased expression of TYR protein] (PMID 28849034)
- alisol B inhibits the reaction [[Colforsin co-treated with 1-Methyl-3-isobutylxanthine] results in increased activity of TYR protein] (PMID 28051915)
- alisol B inhibits the reaction [[Colforsin co-treated with 1-Methyl-3-isobutylxanthine] results in increased expression of TYR mRNA] (PMID 28051915)
- [Colforsin co-treated with 1-Methyl-3-isobutylxanthine] results in increased activity of TYR protein (PMID 28051915)
- [Colforsin co-treated with 1-Methyl-3-isobutylxanthine] results in increased expression of TYR mRNA (PMID 28051915)
- [Colforsin co-treated with 2-(2-amino-3-methoxyphenyl)-4H-1-benzopyran-4-one] results in decreased expression of TYR protein (PMID 28849034)
- [Colforsin co-treated with Wortmannin co-treated with 2-(4-morpholinyl)-8-phenyl-4H-1-benzopyran-4-one] results in decreased expression of TYR protein (PMID 28849034)
- glabridin inhibits the reaction [[Colforsin co-treated with 1-Methyl-3-isobutylxanthine] results in increased activity of TYR protein] (PMID 28051915)
- [Wortmannin co-treated with 2-(4-morpholinyl)-8-phenyl-4H-1-benzopyran-4-one] promotes the reaction [Colforsin results in increased expression of TYR protein] (PMID 28849034)
- Colforsin inhibits the reaction [geniposide results in decreased expression of UCP1 mRNA] (PMID 34718029)
- Colforsin inhibits the reaction [geniposide results in decreased expression of UCP1 protein] (PMID 34718029)
- Colforsin promotes the reaction [Tetrachlorodibenzodioxin results in increased expression of VEGFA mRNA] (PMID 19063610)
- N-(2-(4-bromocinnamylamino)ethyl)-5-isoquinolinesulfonamide inhibits the reaction [Colforsin results in increased expression of VEGFA mRNA] (PMID 10788502)
- VIM affects the reaction [[monobutyl phthalate co-treated with Colforsin] results in increased secretion of Progesterone] (PMID 26745512)

Effects on cell and tissue processes:
- [1,1-dimethylbutyl-1-deoxy-Delta(9)-THC binds to and results in increased activity of CNR2 protein] inhibits the reaction [Colforsin results in increased activation of adenylate cyclase activity], in HEK293 Cells (PMID 27194477)
- [1,1-dimethylbutyl-1-deoxy-Delta(9)-THC binds to and results in increased activity of CNR2 protein] inhibits the reaction [[Colforsin results in increased activation of adenylate cyclase activity] which results in increased abundance of Cyclic AMP], in HEK293 Cells (PMID 27194477)
- [1-(5-fluoropentyl)-3-(4-methyl-1-naphthoyl)indole binds to and results in increased activity of CNR2 protein] inhibits the reaction [Colforsin results in increased activation of adenylate cyclase activity], in HEK293 Cells (PMID 27194477)
- [1-(5-fluoropentyl)-3-(4-methyl-1-naphthoyl)indole binds to and results in increased activity of CNR2 protein] inhibits the reaction [[Colforsin results in increased activation of adenylate cyclase activity] which results in increased abundance of Cyclic AMP], in HEK293 Cells (PMID 27194477)
- [3-(1,1-dimethyl-heptyl)-1-hydroxy-9-methoxy-benzo(c)chromen-6-one binds to and results in increased activity of CNR2 protein] inhibits the reaction [Colforsin results in increased activation of adenylate cyclase activity], in HEK293 Cells (PMID 27194477)
- [3-(1,1-dimethyl-heptyl)-1-hydroxy-9-methoxy-benzo(c)chromen-6-one binds to and results in increased activity of CNR2 protein] inhibits the reaction [[Colforsin results in increased activation of adenylate cyclase activity] which results in increased abundance of Cyclic AMP], in HEK293 Cells (PMID 27194477)
- [3-(2-hydroxy-4-(1,1-dimethylheptyl)phenyl)-4-(3-hydroxypropyl)cyclohexanol binds to and results in increased activity of CNR2 protein] inhibits the reaction [Colforsin results in increased activation of adenylate cyclase activity], in HEK293 Cells (PMID 27194477)
- [3-(2-hydroxy-4-(1,1-dimethylheptyl)phenyl)-4-(3-hydroxypropyl)cyclohexanol binds to and results in increased activity of CNR2 protein] inhibits the reaction [[Colforsin results in increased activation of adenylate cyclase activity] which results in increased abundance of Cyclic AMP], in HEK293 Cells (PMID 27194477)
- [(3R)-((2,3-dihydro-5-methyl-3-((4-morpholinyl)methyl)pyrrolo-(1,2,3-de)-1,4-benzoxazin-6-yl)(1-naphthalenyl))methanone binds to and results in increased activity of CNR2 protein] inhibits the reaction [Colforsin results in increased activation of adenylate cyclase activity], in HEK293 Cells (PMID 27194477)
- [(3R)-((2,3-dihydro-5-methyl-3-((4-morpholinyl)methyl)pyrrolo-(1,2,3-de)-1,4-benzoxazin-6-yl)(1-naphthalenyl))methanone binds to and results in increased activity of CNR2 protein] inhibits the reaction [[Colforsin results in increased activation of adenylate cyclase activity] which results in increased abundance of Cyclic AMP], in HEK293 Cells (PMID 27194477)
- [A-836339 binds to and results in increased activity of CNR2 protein] inhibits the reaction [Colforsin results in increased activation of adenylate cyclase activity], in HEK293 Cells (PMID 27194477)
- [A-836339 binds to and results in increased activity of CNR2 protein] inhibits the reaction [[Colforsin results in increased activation of adenylate cyclase activity] which results in increased abundance of Cyclic AMP], in HEK293 Cells (PMID 27194477)
- [AM 1241 binds to and results in increased activity of CNR2 protein] inhibits the reaction [Colforsin results in increased activation of adenylate cyclase activity], in HEK293 Cells (PMID 27194477)
